SIGLEC7 (sialic acid binding Ig-like lectin 7)
Signalling relations curated in SPIKE. Organism: Homo sapiens.

- Interacts with: GABARAPL2 (IP) [PMID 17353931]; TRAF1 (Y2H) [PMID 8069916]; TRAF2 (Y2H) [PMID 8069916]; TRAF6 (IP) [PMID 17353931]; BCAR3 (IP) [PMID 17353931]; GRB2 [PMID 17474147]; SH2D4A (Y2H) [PMID 16189514]; PUF60 (IP) [PMID 17353931]